MNXR184749: reaction in the MetaNetX namespace

Reaction: 2-S-cysteinyl-DOPA (MNXM150641) + L-dopaquinone (MNXM729106) = L-dopa (MNXM279) + 2-S-cysteinyldopaquinone (MNXM818594)
Mass and charge balanced.

The same reaction in each source database:
- MetaCyc RXN-18894: 2-S-cysteinyldopa + dopaquinone => 2-S-cysteinyldopaquinone + L-dopa
- ModelSEED rxn42683: Dopaquinone + 2-S-cysteinyldopa = L-Dopa + 2-S-cysteinyldopaquinone
